Complex: SMAD6-HOXA9 complex
Species: Homo sapiens
Database: CORUM
Functions: DNA binding
Purification: electrophoretic mobility shift assay
Reference: PMID 10722652

Subunits (2):
- HOXA9 (homeobox A9): Homeobox protein Hox-A9
- SMAD6 (SMAD family member 6): Mothers against decapentaplegic homolog 6
